formamide
Mus musculus, Comparative Toxicogenomics Database, MeSH C031066

Interactions in context:
- SLC14A1 protein affects the transport of formamide (PMID 17506977)
